Pathway: L-tryptophan biosynthesis
Organism: Pectobacterium atrosepticum (strain SCRI 1043 / ATCC BAA-672) (Erwinia carotovora subsp. atroseptica)

Class: Amino-acid biosynthesis

Sub-pathway: L-tryptophan from chorismate
Step 2 of 5: Anthranilate phosphoribosyltransferase, gene trpD (ECA2298), UniProt Q6D4U2, EC 2.4.2.18
  N-(5-phospho-beta-D-ribosyl)anthranilate + diphosphate = 5-phospho-alpha-D-ribose 1-diphosphate + anthranilate [RHEA:11768]
  Cofactors: Mg(2+)
  Function: Catalyzes the transfer of the phosphoribosyl group of 5-phosphorylribose-1-pyrophosphate (PRPP) to anthranilate to yield N-(5'-phosphoribosyl)-anthranilate (PRA).
  Evidence for the pathway: by sequence model
Step 5 of 5: Tryptophan synthase alpha chain, gene trpA (ECA2301), UniProt Q6D4T9, EC 4.2.1.20
  (1S,2R)-1-C-(indol-3-yl)glycerol 3-phosphate + L-serine = D-glyceraldehyde 3-phosphate + L-tryptophan + H2O [RHEA:10532]
  Evidence for the pathway: by sequence model
Step 5 of 5: Tryptophan synthase beta chain, gene trpB (ECA2300), UniProt Q6D4U0, EC 4.2.1.20
  (1S,2R)-1-C-(indol-3-yl)glycerol 3-phosphate + L-serine = D-glyceraldehyde 3-phosphate + L-tryptophan + H2O [RHEA:10532]
  Cofactors: pyridoxal 5'-phosphate
  Function: The beta subunit is responsible for the synthesis of L-tryptophan from indole and L-serine.
  Evidence for the pathway: by sequence model
